EC 3.1.1.7: acetylcholinesterase (BRENDA) (part 10 of 17)

Polsinelli, G.A.; Singh, S.K.; Mishra, R.K.; Suranyi, R.; Ragsdale, D.W.; Pang, Y.P.; Brimijoin, S. Insect-specific irreversible inhibitors of acetylcholinesterase in pests including the bed bug, the eastern yellowjacket, German and American cockroaches, and the confused flour beetle (2010), Chem. Biol. Interact., 187, 142-147.
Organisms: Aedes aegypti, Anopheles gambiae, Blattella germanica, Cimex lectularius, Cimex lectularius Bedbug, Culex pipiens, Harmonia axyridis, Periplaneta americana, Tribolium confusum, Vespula maculifrons
Protein: yellow fever mosquito [Aedes aegypti]; Malaria mosquito [Anopheles gambiae]; German cockroach [Blattella germanica]; Bedbug [Cimex lectularius, Cimex lectularius Bedbug]; Nothern house mosquito [Culex pipiens]; multi-colored Asian ladybird beetle [Harmonia axyridis]; American cockroach [Periplaneta americana]; flour beetle [Tribolium confusum]
Natural substrates and products: acetylcholine + H2O -> acetate + choline [Aedes aegypti, Cimex lectularius, Anopheles gambiae, Periplaneta americana, Culex pipiens, Blattella germanica, Tribolium confusum, Harmonia axyridis, Vespula maculifrons, Cimex lectularius Bedbug]
Inhibitors (-): N,N,N-trimethyl-17-(methylsulfonylthio)heptadecan-1-aminium bromide (i.e. AMTS17, a Cys-targeting methanethiosulfonate molecule, causes over 80% irreversible inhibition, under conditions that spare the human enzyme) [Aedes aegypti, Culex pipiens]; N,N,N-trimethyl-17-(methylsulfonylthio)heptadecan-1-aminium bromide (i.e. AMTS17, a Cys-targeting methanethiosulfonate molecule, causes 95% irreversible inhibition, under conditions that spare the human enzyme) [Anopheles gambiae]; N,N,N-trimethyl-17-(methylsulfonylthio)heptadecan-1-aminium bromide (i.e. AMTS17, a Cys-targeting methanethiosulfonate molecule, causes irreversible inhibition, under conditions that spare the human enzyme) [Blattella germanica, Cimex lectularius, Harmonia axyridis, Periplaneta americana, Tribolium confusum, Vespula maculifrons]; N,N,N-trimethyl-18-(methylsulfonylthio)octadecan-1-aminium bromide (i.e. AMTS18, a Cys-targeting methanethiosulfonate molecule, causes over 80% irreversible inhibition, under conditions that spare the human enzyme) [Aedes aegypti, Culex pipiens]; N,N,N-trimethyl-18-(methylsulfonylthio)octadecan-1-aminium bromide (i.e. AMTS18, a Cys-targeting methanethiosulfonate molecule, causes 95% irreversible inhibition, under conditions that spare the human enzyme) [Anopheles gambiae]; N,N,N-trimethyl-18-(methylsulfonylthio)octadecan-1-aminium bromide (i.e. AMTS18, a Cys-targeting methanethiosulfonate molecule, causes irreversible inhibition, under conditions that spare the human enzyme) [Blattella germanica, Cimex lectularius, Harmonia axyridis, Periplaneta americana, Tribolium confusum, Vespula maculifrons]
IC50: 0.00127 mM for N,N,N-trimethyl-17-(methylsulfonylthio)heptadecan-1-aminium bromide (pH 7.4, 22°C) [Tribolium confusum]; 0.00155 mM for N,N,N-trimethyl-18-(methylsulfonylthio)octadecan-1-aminium bromide (pH 7.4, 22°C) [Tribolium confusum]; 0.00516-0.00585 mM for N,N,N-trimethyl-17-(methylsulfonylthio)heptadecan-1-aminium bromide (pH 7.4, 22°C) [Cimex lectularius]; 0.00563 mM for N,N,N-trimethyl-17-(methylsulfonylthio)heptadecan-1-aminium bromide (pH 7.4, 22°C) [Vespula maculifrons]; 0.00611-0.00886 mM for N,N,N-trimethyl-17-(methylsulfonylthio)heptadecan-1-aminium bromide (different stages of males, 5th instar larvae and adults, pH 7.4, 22°C, overview) [Blattella germanica]; 0.00649 mM for N,N,N-trimethyl-17-(methylsulfonylthio)heptadecan-1-aminium bromide (pH 7.4, 22°C) [Harmonia axyridis]; 0.00693 mM for N,N,N-trimethyl-18-(methylsulfonylthio)octadecan-1-aminium bromide (male 5th instar larva, pH 7.4, 22°C) [Blattella germanica]; 0.00827 mM for N,N,N-trimethyl-17-(methylsulfonylthio)heptadecan-1-aminium bromide (adult male, pH 7.4, 22°C) [Periplaneta americana]; 0.0106 mM for N,N,N-trimethyl-17-(methylsulfonylthio)heptadecan-1-aminium bromide (male 7th instar larva, pH 7.4, 22°C) [Periplaneta americana]
pH optimum: 7.4 (assay at) [Aedes aegypti, Cimex lectularius, Anopheles gambiae, Periplaneta americana, Culex pipiens, Blattella germanica, Tribolium confusum, Harmonia axyridis, Vespula maculifrons]
Temperature optimum: 22 °C (assay at room temperature) [Aedes aegypti, Cimex lectularius, Anopheles gambiae, Periplaneta americana, Culex pipiens, Blattella germanica, Tribolium confusum, Harmonia axyridis, Vespula maculifrons]
Names used: AChE [Aedes aegypti, Cimex lectularius, Anopheles gambiae, Periplaneta americana, Culex pipiens, Blattella germanica, Tribolium confusum, Harmonia axyridis, Vespula maculifrons]

Aurbek, N.; Herkert, N.M.; Koller, M.; Thiermann, H.; Worek, F. Kinetic analysis of interactions of different sarin and tabun analogues with human acetylcholinesterase and oximes: Is there a structure-activity relationship? (2010), Chem. Biol. Interact., 187, 215-219.
Organisms: Homo sapiens
Natural substrates and products: acetylcholine + H2O -> acetate + choline
Inhibitors (-): ethyl N,N-di-isopropylphosphorofluoridate; ethyl N,N-di-n-propylphosphoamidocyanidate; ethyl N,N-diethylphosphorofluoridate; ethyl N-ethylphosphorofluoridate; ethyl N-methylphosphorofluoridate; ethyl N-n-propylphosphorofluoridate; ethylsarin; iso-pentylsarin; methylsarin; inhibitory potencies of sarin and tabun derivatives, overview; n-butylsarin; n-pentylsarin; n-propylsarin; neo-pentylsarin; sarin; sec-pentylsarin; Tabun
Ki: inhibition kinetics
pH optimum: 7.4 (assay at)
Temperature optimum: 37 °C (assay at)
Names used: AChE

Camps, P.; Formosa, X.; Galdeano, C.; Gomez, T.; Munoz-Torrero, D.; Ramirez, L.; Viayna, E.; Gomez, E.; Isambert, N.; Lavilla, R.; Badia, A.; Clos, M.V.; Bartolini, M.; Mancini, F.; Andrisano, V.; Bidon-Chanal, A.; Huertas, O.; Dafni, T.; Luque, F.J. Tacrine-based dual binding site acetylcholinesterase inhibitors as potential disease-modifying anti-Alzheimer drug candidates (2010), Chem. Biol. Interact., 187, 411-415.
Organisms: Homo sapiens
Inhibitors (-): 2-[(1-[2-[(6-chloro-1,2,3,4-tetrahydroacridin-9-yl)amino]ethyl]piperidin-4-yl)methyl]-5,6-dimethoxy-2,3-dihydro-1H-inden-1-one; 2-[(1-[3-[(6-chloro-1,2,3,4-tetrahydroacridin-9-yl)amino]propyl]piperidin-4-yl)methyl]-5,6-dimethoxy-2,3-dihydro-1H-inden-1-one; 3-[5-(4-chlorophenyl)-3,4-dihydro-2H-pyrano[3,2-c]quinolin-9-yl]-N-[4-[(6-chloro-1,2,3,4-tetrahydroacridin-9-yl)amino]butyl]propanamide; 3-[5-(4-chlorophenyl)-3,4-dihydro-2H-pyrano[3,2-c]quinolin-9-yl]-N-[5-[(6-chloro-1,2,3,4-tetrahydroacridin-9-yl)amino]pentyl]propanamide; 3-[5-(4-chlorophenyl)-3,4-dihydro-2H-pyrano[3,2-c]quinolin-9-yl]-N-[6-[(6-chloro-1,2,3,4-tetrahydroacridin-9-yl)amino]hexyl]propanamide; 3-[5-(4-chlorophenyl)-3,4-dihydro-2H-pyrano[3,2-c]quinolin-9-yl]-N-[7-[(6-chloro-1,2,3,4-tetrahydroacridin-9-yl)amino]heptyl]propanamide; 3-[5-(4-chlorophenyl)-3,4-dihydro-2H-pyrano[3,2-c]quinolin-9-yl]-N-[8-[(6-chloro-1,2,3,4-tetrahydroacridin-9-yl)amino]octyl]propanamide; 5,6-dimethoxy-2-([1-[2-(1,2,3,4-tetrahydroacridin-9-ylamino)ethyl]piperidin-4-yl]methyl)-2,3-dihydro-1H-inden-1-one; 5,6-dimethoxy-2-([1-[3-(1,2,3,4-tetrahydroacridin-9-ylamino)propyl]piperidin-4-yl]methyl)-2,3-dihydro-1H-inden-1-one; 5-(4-chlorophenyl)-N-[10-[(6-chloro-1,2,3,4-tetrahydroacridin-9-yl)amino]decyl]-3,4-dihydro-2H-pyrano[3,2-c]quinoline-9-carboxamide; 5-(4-chlorophenyl)-N-[6-[(6-chloro-1,2,3,4-tetrahydroacridin-9-yl)amino]hexyl]-3,4-dihydro-2H-pyrano[3,2-c]quinoline-9-carboxamide; 5-(4-chlorophenyl)-N-[7-[(6-chloro-1,2,3,4-tetrahydroacridin-9-yl)amino]heptyl]-3,4-dihydro-2H-pyrano[3,2-c]quinoline-9-carboxamide; 5-(4-chlorophenyl)-N-[8-[(6-chloro-1,2,3,4-tetrahydroacridin-9-yl)amino]octyl]-3,4-dihydro-2H-pyrano[3,2-c]quinoline-9-carboxamide; 5-(4-chlorophenyl)-N-[9-[(6-chloro-1,2,3,4-tetrahydroacridin-9-yl)amino]nonyl]-3,4-dihydro-2H-pyrano[3,2-c]quinoline-9-carboxamide; 6-chloro-N-(2-[4-[(5,6-dimethoxy-2,3-dihydro-1H-inden-2-yl)methyl]piperidin-1-yl]ethyl)-1,2,3,4-tetrahydroacridin-9-amine; 6-chloro-N-(3-[4-[(5,6-dimethoxy-2,3-dihydro-1H-inden-2-yl)methyl]piperidin-1-yl]propyl)-1,2,3,4-tetrahydroacridin-9-amine; 6-chlorotacrine; donepizil; development and synthesis of two families of dual binding site acetylcholinesterase inhibitors consisting of a tacrine or 6-chlorotacrine unit as the active site interacting moiety, either the 5,6-dimethoxy-2-[(4-piperidinyl)methyl]-1-indanone fragment of donepezil (or the indane derivative thereof) or a 5-phenylpyrano[3,2-c]quinoline system, reminiscent to the tryciclic core of propidium, as the peripheral site interacting unit, and a linker of suitable length as to allow the simultaneous binding at both sites. These hybrid compounds are all potent and selective inhibitors of human AChE, and are able to interfere in vitro both formation and aggregation of the beta-amyloid peptide, the latter effects endowing these compounds with the potential to modify Alzheimers disease progression. No inhibition by propidium iodide. In hibitor molecular dynamics simulations, overview; N-(2-[4-[(5,6-dimethoxy-2,3-dihydro-1H-inden-2-yl)methyl]piperidin-1-yl]ethyl)-1,2,3,4-tetrahydroacridin-9-amine; N-(3-[4-[(5,6-dimethoxy-2,3-dihydro-1H-inden-2-yl)methyl]piperidin-1-yl]propyl)-1,2,3,4-tetrahydroacridin-9-amine; tacrine
IC50: 0.00000027 mM for 2-[(1-[3-[(6-chloro-1,2,3,4-tetrahydroacridin-9-yl)amino]propyl]piperidin-4-yl)methyl]-5,6-dimethoxy-2,3-dihydro-1H-inden-1-one; 0.00000067 mM for 2-[(1-[2-[(6-chloro-1,2,3,4-tetrahydroacridin-9-yl)amino]ethyl]piperidin-4-yl)methyl]-5,6-dimethoxy-2,3-dihydro-1H-inden-1-one; 0.00000088 mM for 5,6-dimethoxy-2-([1-[3-(1,2,3,4-tetrahydroacridin-9-ylamino)propyl]piperidin-4-yl]methyl)-2,3-dihydro-1H-inden-1-one; 0.00000106 mM for 6-chloro-N-(3-[4-[(5,6-dimethoxy-2,3-dihydro-1H-inden-2-yl)methyl]piperidin-1-yl]propyl)-1,2,3,4-tetrahydroacridin-9-amine; 0.00000192 mM for 5-(4-chlorophenyl)-N-[6-[(6-chloro-1,2,3,4-tetrahydroacridin-9-yl)amino]hexyl]-3,4-dihydro-2H-pyrano[3,2-c]quinoline-9-carboxamide; 0.00000216 mM for N-(3-[4-[(5,6-dimethoxy-2,3-dihydro-1H-inden-2-yl)methyl]piperidin-1-yl]propyl)-1,2,3,4-tetrahydroacridin-9-amine; 0.0000026 mM for 6-chloro-N-(2-[4-[(5,6-dimethoxy-2,3-dihydro-1H-inden-2-yl)methyl]piperidin-1-yl]ethyl)-1,2,3,4-tetrahydroacridin-9-amine; 0.000004 mM for 5,6-dimethoxy-2-([1-[2-(1,2,3,4-tetrahydroacridin-9-ylamino)ethyl]piperidin-4-yl]methyl)-2,3-dihydro-1H-inden-1-one; 0.00000513 mM for N-(2-[4-[(5,6-dimethoxy-2,3-dihydro-1H-inden-2-yl)methyl]piperidin-1-yl]ethyl)-1,2,3,4-tetrahydroacridin-9-amine; 0.0000073 mM for 5-(4-chlorophenyl)-N-[8-[(6-chloro-1,2,3,4-tetrahydroacridin-9-yl)amino]octyl]-3,4-dihydro-2H-pyrano[3,2-c]quinoline-9-carboxamide; 0.0000083 mM for 6-chlorotacrine; 0.0000096 mM for 3-[5-(4-chlorophenyl)-3,4-dihydro-2H-pyrano[3,2-c]quinolin-9-yl]-N-[5-[(6-chloro-1,2,3,4-tetrahydroacridin-9-yl)amino]pentyl]propanamide; 0.0000111 mM for 3-[5-(4-chlorophenyl)-3,4-dihydro-2H-pyrano[3,2-c]quinolin-9-yl]-N-[6-[(6-chloro-1,2,3,4-tetrahydroacridin-9-yl)amino]hexyl]propanamide; 0.0000116 mM for donepizil; 0.000014 mM for 3-[5-(4-chlorophenyl)-3,4-dihydro-2H-pyrano[3,2-c]quinolin-9-yl]-N-[8-[(6-chloro-1,2,3,4-tetrahydroacridin-9-yl)amino]octyl]propanamide; 0.0000144 mM for 3-[5-(4-chlorophenyl)-3,4-dihydro-2H-pyrano[3,2-c]quinolin-9-yl]-N-[7-[(6-chloro-1,2,3,4-tetrahydroacridin-9-yl)amino]heptyl]propanamide; 0.0000166 mM for 3-[5-(4-chlorophenyl)-3,4-dihydro-2H-pyrano[3,2-c]quinolin-9-yl]-N-[4-[(6-chloro-1,2,3,4-tetrahydroacridin-9-yl)amino]butyl]propanamide; 0.0000183 mM for 5-(4-chlorophenyl)-N-[7-[(6-chloro-1,2,3,4-tetrahydroacridin-9-yl)amino]heptyl]-3,4-dihydro-2H-pyrano[3,2-c]quinoline-9-carboxamide; 0.0000249 mM for 5-(4-chlorophenyl)-N-[9-[(6-chloro-1,2,3,4-tetrahydroacridin-9-yl)amino]nonyl]-3,4-dihydro-2H-pyrano[3,2-c]quinoline-9-carboxamide; 0.00005 mM for 5-(4-chlorophenyl)-N-[10-[(6-chloro-1,2,3,4-tetrahydroacridin-9-yl)amino]decyl]-3,4-dihydro-2H-pyrano[3,2-c]quinoline-9-carboxamide; 0.000205 mM for tacrine
Application: drug development (the enzyme is a target for development of drugs for use in therapy of Alzheimer's diesease)
Names used: AChE

Zhu, W.; An, Y.R.; Luo, X.M.; Wang, F.; Zheng, J.H.; Tang, L.L.; Wang, Q.J.; Zhang, Z.H.; Zhang, W.; Jin, L.T. Study on acetylcholinesterase inhibition induced by endogenous neurotoxin with an enzyme-semiconductor photoelectrochemical system (2009), Chem. Commun. (Camb. ), 2009, 2682-2684.
Organisms: Electrophorus electricus
Protein: type V-S enzyme
Natural substrates and products: acetylcholine + H2O -> acetate + choline
Inhibitors (-): huperzine A; acetylcholinesterase inhibition induced by endogenous neurotoxin with an enzyme-semiconductor photoelectrochemical system, method development and evaluation, overview
Variants: AChE is covalently linked to one side of Au-TiO2-modified Ti foil using glutaraldehyde as a bridging reagent for measurement of enzyme inhibition using this an enzyme-semiconductor photoelectrochemical system, overview. Determination of morphologies of the TiO2 nanotubes and modified nanotubes using a field-emission scanning electron microscope, overview. Method development and evaluation, overview
Names used: AChE

Wang, Z.; Zhao, J.; Li, F.; Gao, D.; Xing, B. Adsorption and inhibition of acetylcholinesterase by different nanoparticles (2009), Chemosphere, 77, 67-73.
Organisms: Electrophorus electricus
Natural substrates and products: acetylcholine + H2O -> acetate + choline
Inhibitors (-): Cd2+; Cu2+; adsorption and inhibition of AChE by eight nanoparticles, SiO2, TiO2, Al2O3, Al, Cu, Cu-C (carbon-coated copper), multiwalled carbon nanotubes (MWCNT) and single-walled carbon nanotubes (SWCNT), adsorption and inhibition rates of AChE by different nanoparticles, overview; Sn2+; Zn2+
Source tissue: commercial preparation
Application: diagnostics (AChE activity can be used as a biomarker of neurotoxic metal elements, such as lead, cadmium and copper)
Names used: AChE

Chiou, S.Y.; Huang, C.F.; Yeh, S.J.; Chen, I.R.; Lin, G. Synthesis of enantiomers of exo-2-norbornyl-N-n-butylcarbamate and endo-2-norbornyl-N-n-butylcarbamate for stereoselective inhibition of acetylcholinesterase (2010), Chirality, 22, 267-274.
Organisms: Electrophorus electricus
Reaction and mechanism: acetylcholine + H2O = choline + acetate (the mechanism for AChE-catalyzed hydrolysis of substrate is formation of the first tetrahedral intermediate via nucleophilic attack of the active site serine)
Natural substrates and products: acetylcholine + H2O -> acetate + choline
Inhibitors (-): (R)-(+)-endo-2-norbornyl-N-n-butylcarbamate (synthesis of enantiomers for stereoselective inhibition of AChE, overview. The S-enantiomer is more potent than the R-enantiomer); (R)-(+)-exo-2-norbornyl-N-n-butylcarbamate (synthesis of enantiomers for stereoselective inhibition of AChE, overview. The R-enantiomer is potent, while the S-enantiomer is inactive); (S)-(-)-endo-2-norbornyl-N-n-butylcarbamate (synthesis of enantiomers for stereoselective inhibition of AChE, overview. The S-enantiomer is more potent than the R-enantiomer); Carbaryl; no inhibition by (S)-(-)-exo-2-norbornyl-N-n-butylcarbamate at 0.01 mM. Optically pure2-norbornyl-N-n-butylcarbamate enantiomers are synthesized from condensations of optically pure (R)-(1)-exo-, (S)-(2)-exo-, (R)-(1)-endo-, and (S)-(2)-endo-2-norborneols with n-butyl isocyanate, respectively. Molecular modeling, overview; physostigmine; rivastigmine
IC50: 0.00002 mM for (S)-(-)-endo-2-norbornyl-N-n-butylcarbamate (pH 7.0, 25°C); 0.000056 mM for (R)-(+)-exo-2-norbornyl-N-n-butylcarbamate (pH 7.0, 25°C); 0.00008 mM for (R)-(+)-endo-2-norbornyl-N-n-butylcarbamate (pH 7.0, 25°C)
Source tissue: commercial preparation
pH optimum: 7 (assay at)
Temperature optimum: 25 °C (assay at)
Names used: AChE

Schuchert-Shi, A.; Hauser, P.C. Study of acetylcholinesterase inhibitors using CE with contactless conductivity detection (2009), Electrophoresis, 30, 3442-3448.
Organisms: Electrophorus electricus
Natural substrates and products: acetylcholine + H2O -> acetate + choline
Inhibitors (-): galanthamine (a naturally occurring alkaloid and a drug for the treatment of mild to moderate Alzheimer's disease); huperzine A (a reversible AChE inhibitor); inhibitor analysis using capillary electrophoresis with contactless conductivity detection, method development, overview; paraoxon (an organophosphate compound, a quasi-irreversible AChE inhibitor)
IC50: 0.0014 mM for huperzine A (pH 8.0, 37°C); 0.0018 mM for galanthamine (pH 8.0, 37°C); 0.004 mM for paraoxon (pH 8.0, 37°C)
Source tissue: commercial preparation
pH optimum: 7-9
Temperature optimum: 37 °C (assay at)
Names used: AChE

Lv, W.; Xue, Y. Prediction of acetylcholinesterase inhibitors and characterization of correlative molecular descriptors by machine learning methods (2010), Eur. J. Med. Chem., 45, 1167-1172.
Organisms: Electrophorus electricus
Inhibitors (-): inhibitor design and evaluation using cardanol derivatives and the B3LYP method, structures with substitution by N,N-dimethycarbamoyl, N,N-dimethylamine, and pyrrolidine groups are better correlated to rivastigmine, and represent possible AChE inhibitors against Alzheimer's disease, overview. Cardanol is a non-isoprenoid phenolic lipid of cashew Anacardium occidentale nut-shell liquid
Application: drug development (AChE is an important drug target and its inhibitors prove useful in the symptomatic treatment of Alzheimer's disease)
Names used: AChE

Pietsch, M.; Christian, L.; Inhester, T.; Petzold, S.; Guetschow, M. Kinetics of inhibition of acetylcholinesterase in the presence of acetonitrile (2009), FEBS J., 276, 2292-2307.
Organisms: Electrophorus electricus
Substrates and products: acetylthiocholine + H2O -> acetate + thiocholine
Inhibitors (-): 7-benzyl-2-(propan-2-ylamino)-1,2,5,6,7,8-hexahydro-4H-pyrido[4',3':4,5]thieno[2,3-d][1,3]thiazin-4-one (the substance acts as a hyperbolic mixed-type inhibitor); acetonitrile (a competitive pseudo-inhibition is observed for 6% acetonitrile); gallamine (inhibition by gallamine follows the steric blockade hypothesis, i.e. only substrate association to as well as substrate-product dissociation from the active site were reduced in the presence of the inhibitor); interaction of acetylcholinesterase with acetonitrile and tacrine or gallamine results in a 7-10fold increase in the KI values, whereas the principal mode of inhibition is not affected by the organic solvent; tacrine (a mixed-type inhibitor with a strong noncompetitive component, completely blocks deacylation of the acyl-enzyme)
Ki: nonlinear Michaelis-Menten inhibition kinetics, detailed overview; 0.00059 mM for 7-benzyl-2-(propan-2-ylamino)-1,2,5,6,7,8-hexahydro-4H-pyrido[4',3':4,5]thieno[2,3-d][1,3]thiazin-4-one (in presence of acetonitrile at 6% v/v); 2500 mM for acetonitrile
Source tissue: commercial preparation
Names used: AChE

Jiang, H.; Liu, S.; Zhao, P.; Pope, C. Recombinant expression and biochemical characterization of the catalytic domain of acetylcholinesterase-1 from the African malaria mosquito, Anopheles gambiae (2009), Insect Biochem. Mol. Biol., 39, 646-653.
Organisms: Anopheles gambiae
Natural substrates and products: acetylcholine + H2O -> acetate + choline
Substrates and products: acetyl-(beta-methyl)thiocholine iodide + H2O -> acetate + methylthiocholine iodide; acetylthiocholine iodide + H2O -> acetate + thiocholine iodide; AChE1 is also activity with propionylthiocholine iodide and butyrylthiocholine iodide
Inhibitors (-): acetylthiocholine (substrate inhibition); BW284c51; Carbaryl; choline (product inhibition); eserine; ethopropazine; malaoxon; paraoxon
Ki: recombinant AChE catalytic domain inhibition kinetic constants, overview
IC50: 0.0659 mM for ethopropazine; 0.083 mM for eserine; 0.725 mM for Carbaryl; 0.836 mM for paraoxon; 1.99 mM for BW284c51; 3.28 mM for malaoxon
KM: kinetics; 0.0639 mM for Acetylcholine (pH 7.5, 22°C, recombinant enzyme)
Post-translational modification: glycoprotein (AChE1 is N-glycosylated)
Subunits: homodimer (2 * 65000, recombinant AChE1, SDS-PAGE, 2 * 62921, AChE1, sequence calculation)
Molecular weight: 62921 Da (2 * 65000, recombinant AChE1, SDS-PAGE, 2 * 62921, AChE1, sequence calculation); 65000 Da (2 * 65000, recombinant AChE1, SDS-PAGE, 2 * 62921, AChE1, sequence calculation); 130000 Da (recombinant AChE1, native PAGE and gel filtration)
pH optimum: 7-7.5
pH range: 5.5-8.5
Temperature optimum: 22 °C (assay at room temperature)
pI: 5.97 (sequence calculation, AChE1)
Cloning: expression of the His-tagged Anopheles gambiae AChE1 in Spodoptera frugiperda Sf21 cells using the baculovirus system
Purification: recombinant His-tagged Anopheles gambiae AChE1 and catalytic domain 2500fold from insect cells to near homogeneity by ion exchange chromatography, and lectin affinity, and nickel affinity chromatography
Names used: AChE; AChE1

Dohi, S.; Terasaki, M.; Makino, M. Acetylcholinesterase inhibitory activity and chemical composition of commercial essential oils (2009), J. Agric. Food Chem., 57, 4313-4318.
Organisms: Electrophorus electricus
Natural substrates and products: acetylcholine + H2O -> acetate + choline
Inhibitors (-): 1,8-cineole (IC50 is 0.015 mg/ml); alpha-pinene (IC50 is 0.022 mg/ml); alpha-terpineol (IC50 is 1.3 mg/ml); eugenol (IC50 is 0.48 mg/ml); commercially available essential oils extracted from Artemisia dracunculus L., Inula graveolens L., Lavandula officinalis Chaix, and Ocimum sanctum L. show inhibitory activity on the enzyme, with highest inhibitory activity of Artemisia dracunculus oil with an IC50 of 0.058 mg/ml, overview; terpinen-4-ol (IC50 is 3.2 mg/ml)
IC50: IC50s: for 1,8-cineole 0.015 mg/ml, for alpha-pinene 0.022 mg/ml, for eugenol 0.48 mg/ml, for alpha-terpineol 1.3 mg/ml, for terpinen-4-ol 3.2 mg/ml, at 37°C, pH not specified in the publication
pH optimum: pH not specified in the publication
Temperature optimum: 37 °C (assay at)
Names used: AChE

Fujiwara, M.; Yagi, N.; Miyazawa, M. Acetylcholinesterase inhibitory activity of volatile oil from Peltophorum dasyrachis Kurz ex Bakar (yellow batai) and Bisabolane-type sesquiterpenoids (2010), J. Agric. Food Chem., 58, 2824-2829.
Organisms: Homo sapiens
Natural substrates and products: acetylcholine + H2O -> acetate + choline
Inhibitors (-): (7S,9R)-ar-turmerol (a synthetic bisabolane-type sesquiterpenoid derivative); (7S,9R)-dihydro-arturmerol (a synthetic bisabolane-type sesquiterpenoid derivative); (7S,9S)-arturmerol (a synthetic bisabolane-type sesquiterpenoid derivative); (7S,9S)-dihydro-ar-turmerol (a synthetic bisabolane-type sesquiterpenoid derivative); (S)-ar-curcumene (a synthetic bisabolane-type sesquiterpenoid derivative); (S)-ar-turmerone (sesquiterpenoid, a competitive inhibitor); (S)-dihydro-ar-curcumene (a synthetic bisabolane-type sesquiterpenoid derivative); (S)-dihydro-ar-turmerone (a sesquiterpenoid, a noncompetitive inhibitor); chemical compositions and acetylcholinesterase inhibitory activitiy of the volatile oil from the bark of Peltophorum dasyrachis, yellow batai, IC50 value is 0.083 mg/ml, overview. The order of AChE inhibitory potency by bisabolane-type sesquiterpenoids is: ketones > alcohols > hydrocarbons, Structure-activity relationships of inhibitors, overview
Ki: inhibition kinetics, overview; 0.882 mM for (S)-ar-turmerone
IC50: 0.0815 mM for (S)-dihydro-ar-turmerone; 0.1911 mM for (S)-ar-turmerone
Names used: AChE

Pohanka, M.; Vlcek, V.; Kuca, K.; Bandouchova¡, H.; Pikula, J. Pesticide sorption in typical Central European soils evaluated using a photometric microplate assay based on acetylcholinesterase inhibition (2010), J. Appl. Biomed., 8, 41-46.
Organisms: Homo sapiens
Substrates and products: acetylthiocholine chloride + H2O -> acetate + thiocholine chloride
Inhibitors (-): pesticide and organophosphate analysis in different soil samples using the enzyme in a photometric assay, overview
Source tissue: commercial preparation
Application: analysis (pesticide and organophosphate analysis in different soil samples using the enzyme in a photometric assay, overview); environmental protection (pesticide and organophosphate analysis in different soil samples using the enzyme in a photometric assay, overview)
Names used: AChE

Sopkova-de Oliveira Santos, J.; Lesnard, A.; Agondanou, J.H.; Dupont, N.; Godard, A.M.; Stiebing, S.; Rochais, C.; Fabis, F.; Dallemagne, P.; Bureau, R.; Rault, S. Virtual screening discovery of new acetylcholinesterase inhibitors issued from CERMN chemical library (2010), J. Chem. Inf. Model., 50, 422-428.
Organisms: Tetronarce californica
Protein: ache (P04058)
Inhibitors (-): (S,S)-(-)-bis(10)-hupyridone (enzyme binding structure, analysis using structure PDB ID 1H22, detailed overview); 1-benzyl-3-[(2E)-4-(4-benzylpiperazin-1-yl)but-2-en-1-yl]-1,3-dihydro-2H-thieno[2,3-d]imidazol-2-one; 1-benzyl-3-[(2E)-4-(4-benzylpiperazin-1-yl)but-2-en-1-yl]-6-methyl-1,3-dihydro-2H-thieno[2,3-d]imidazol-2-one; 1-benzyl-3-[4-(4-benzylpiperazin-1-yl)butyl]-1,3-dihydro-2H-thieno[2,3-d]imidazol-2-one; 1-[3-(4-benzylpiperazin-1-yl)propyl]-3-methyl-1,3-dihydro-2H-thieno[2,3-d]imidazol-2-one; 1-[5-(5-nitro-1H-indazol-3-yl)thiophen-3-yl]ethanone; 3-benzyl-1-[3-(4-benzylpiperazin-1-yl)propyl]-1,3-dihydro-2H-thieno[2,3-d]imidazol-2-one; 4-[4-(4-benzylpiperazin-1-yl)butyl]pyrrolo[1,2-a]thieno[2,3-e]pyrazin-5(4H)-one; 4-[4-(4-benzylpiperazin-1-yl)butyl]pyrrolo[1,2-a]thieno[3,2-e]pyrazin-5(4H)-one; 5-(4-chlorophenyl)-N-[9-[(6-chloro-1,2,3,4-tetrahydroacridin-9-yl)amino]nonyl]-3,4-dihydro-2H-pyrano[3,2-c]quinoline-9-carboxamide; 5-[(1-benzylpiperidin-4-yl)methoxy]-1-methylpyrrolo[1,2-a]thieno[2,3-e]pyrazine; 5-[(1-benzylpiperidin-4-yl)methoxy]pyrrolo[1,2-a]thieno[3,2-e]pyrazine; 5-[4-(4-benzylpiperazin-1-yl)butyl]-7-phenyl-1,5-dihydro-4H-furo[2,3-b]pyrrolo[2,3-d]pyridin-4-one; donepezil (enzyme binding structure, analysis using structure PDB ID 1EVE, detailed overview); inhibitor identification by docking and pharmacophore virtual screenings, overview
IC50: 0.000045 mM for 1-benzyl-3-[(2E)-4-(4-benzylpiperazin-1-yl)but-2-en-1-yl]-1,3-dihydro-2H-thieno[2,3-d]imidazol-2-one; 0.000093 mM for 5-(4-chlorophenyl)-N-[9-[(6-chloro-1,2,3,4-tetrahydroacridin-9-yl)amino]nonyl]-3,4-dihydro-2H-pyrano[3,2-c]quinoline-9-carboxamide; 0.000183 mM for 5-[4-(4-benzylpiperazin-1-yl)butyl]-7-phenyl-1,5-dihydro-4H-furo[2,3-b]pyrrolo[2,3-d]pyridin-4-one; 0.000298 mM for 1-benzyl-3-[4-(4-benzylpiperazin-1-yl)butyl]-1,3-dihydro-2H-thieno[2,3-d]imidazol-2-one; 0.00039 mM for 1-[3-(4-benzylpiperazin-1-yl)propyl]-3-methyl-1,3-dihydro-2H-thieno[2,3-d]imidazol-2-one; 0.000423 mM for 5-[(1-benzylpiperidin-4-yl)methoxy]pyrrolo[1,2-a]thieno[3,2-e]pyrazine; 0.000514 mM for 4-[4-(4-benzylpiperazin-1-yl)butyl]pyrrolo[1,2-a]thieno[3,2-e]pyrazin-5(4H)-one; 0.000527 mM for 5-[(1-benzylpiperidin-4-yl)methoxy]-1-methylpyrrolo[1,2-a]thieno[2,3-e]pyrazine; 0.00054 mM for 1-[5-(5-nitro-1H-indazol-3-yl)thiophen-3-yl]ethanone; 0.000553 mM for 1-benzyl-3-[(2E)-4-(4-benzylpiperazin-1-yl)but-2-en-1-yl]-6-methyl-1,3-dihydro-2H-thieno[2,3-d]imidazol-2-one; 0.001283 mM for 4-[4-(4-benzylpiperazin-1-yl)butyl]pyrrolo[1,2-a]thieno[2,3-e]pyrazin-5(4H)-one; 0.001374 mM for 3-benzyl-1-[3-(4-benzylpiperazin-1-yl)propyl]-1,3-dihydro-2H-thieno[2,3-d]imidazol-2-one

Shen, Y.; Zhang, J.; Sheng, R.; Dong, X.; He, Q.; Yang, B.; Hu, Y. Synthesis and biological evaluation of novel flavonoid derivatives as dual binding acetylcholinesterase inhibitors (2009), J. Enzyme Inhib. Med. Chem., 24, 372-380.
Organisms: Rattus norvegicus
Natural substrates and products: acetylcholine + H2O -> acetate + choline
Substrates and products: acetylthiocholine iodide + H2O -> acetate + thiocholine iodide
Inhibitors (-): (E)-3-(3-((1-benzylpiperidin-4-yl)methoxy)phenyl)-1-(2-hydroxy-4,5-dimethoxyphenyl)prop-2-en-1-one; (E)-3-(3-(1-benzylpiperidin-4-yloxy)phenyl)-1-(2-hydroxy-4,5-dimethoxyphenyl)prop-2-en-1-one; (E)-3-(4-((1-benzylpiperidin-4-yl)methoxy)phenyl)-1-(2-hydroxy-4,5-dimethoxyphenyl)prop-2-en-1-one; (E)-3-(4-(1-benzylpiperidin-4-yloxy)phenyl)-1-(2-hydroxy-4,5-dimethoxyphenyl)prop-2-en-1-one; 2-(3-((1-benzylpiperidin-4-yl)methoxy)phenyl)-6,7-dimethoxy-4H-chromen-4-one; 2-(3-((1-benzylpiperidin-4-yl)methoxy)phenyl)-6,7-dimethoxychroman-4-one; 2-(3-(1-benzylpiperidin-4-yloxy)phenyl)-6,7-dimethoxy-4H-chromen-4-one; 2-(3-(1-benzylpiperidin-4-yloxy)phenyl)-6,7-dimethoxychroman-4-one; 2-(4-((1-benzylpiperidin-4-yl)methoxy)phenyl)-6,7-dimethoxy-4H-chromen-4-one; 2-(4-((1-benzylpiperidin-4-yl)methoxy)phenyl)-6,7-dimethoxychroman-4-one; 2-(4-(1-benzylpiperidin-4-yloxy)phenyl)-6,7-dimethoxy-4H-chromen-4-one; 2-(4-(1-benzylpiperidin-4-yloxy)phenyl)-6,7-dimethoxychroman-4-one; 3-((1-benzylpiperidin-4-yl)methoxy)benzaldehyde; 3-(1-benzylpiperidin-4-yloxy)benzaldehyde; 3-(3-((1-benzylpiperidin-4-yl)methoxy)phenyl)-6,7-dimethoxy-4H-chromen-4-one; 3-(3-(1-benzylpiperidin-4-yloxy)phenyl)-6,7-dimethoxy-4H-chromen-4-one; 3-(4-((1-benzylpiperidin-4-yl)methoxy)phenyl)-6,7-dimethoxy-4H-chromen-4-one; 3-(4-(1-benzylpiperidin-4-yloxy)phenyl)-6,7-dimethoxy-4H-chromen-4-one; 4-((1-benzylpiperidin-4-yl)methoxy)benzaldehyde; 4-(1-benzylpiperidin-4-yloxy)benzaldehyde; molecular modelling and inhibitor docking, overview. No inhibition by 3-(1-benzylpiperidin-4-yloxy)benzaldehyde, 3-((1-benzylpiperidin-4-yl)methoxy)benzaldehyde, 4-(1-benzylpiperidin-4-yloxy)benzaldehyde, {(E)-3-(3-(1-benzylpiperidin-4-yloxy)phenyl)-1-(2-hydroxy-4,5-dimethoxyphenyl)prop-2-en-1-one, and (E)-3-(3-((1-benzylpiperidin-4-yl)nethoxy)phenyl)-1-(2-hydroxy-4,5-dimethoxyphenyl)prop-2-en-1-one
IC50: 0.000093 mM for 3-(4-(1-benzylpiperidin-4-yloxy)phenyl)-6,7-dimethoxy-4H-chromen-4-one (pH 7.4, 37°C); 0.00072 mM for 3-(4-((1-benzylpiperidin-4-yl)methoxy)phenyl)-6,7-dimethoxy-4H-chromen-4-one (pH 7.4, 37°C); 0.00129 mM for 3-(3-(1-benzylpiperidin-4-yloxy)phenyl)-6,7-dimethoxy-4H-chromen-4-one (pH 7.4, 37°C); 0.00163 mM for 3-(3-((1-benzylpiperidin-4-yl)methoxy)phenyl)-6,7-dimethoxy-4H-chromen-4-one (pH 7.4, 37°C); 0.0041 mM for 2-(4-(1-benzylpiperidin-4-yloxy)phenyl)-6,7-dimethoxy-4H-chromen-4-one (pH 7.4, 37°C); 0.0066 mM for 2-(3-(1-benzylpiperidin-4-yloxy)phenyl)-6,7-dimethoxy-4H-chromen-4-one (pH 7.4, 37°C); 0.0076 mM for 2-(4-(1-benzylpiperidin-4-yloxy)phenyl)-6,7-dimethoxychroman-4-one (pH 7.4, 37°C); 0.0086 mM for 2-(3-((1-benzylpiperidin-4-yl)methoxy)phenyl)-6,7-dimethoxy-4H-chromen-4-one (pH 7.4, 37°C); 0.011 mM for 2-(4-((1-benzylpiperidin-4-yl)methoxy)phenyl)-6,7-dimethoxychroman-4-one; 0.0127 mM for 2-(3-(1-benzylpiperidin-4-yloxy)phenyl)-6,7-dimethoxychroman-4-one (pH 7.4, 37°C); 0.0137 mM for 2-(4-((1-benzylpiperidin-4-yl)methoxy)phenyl)-6,7-dimethoxy-4H-chromen-4-one (pH 7.4, 37°C); 0.0204 mM for (E)-3-(4-(1-benzylpiperidin-4-yloxy)phenyl)-1-(2-hydroxy-4,5-dimethoxyphenyl)prop-2-en-1-one (pH 7.4, 37°C); 0.0242 mM for (E)-3-(4-((1-benzylpiperidin-4-yl)methoxy)phenyl)-1-(2-hydroxy-4,5-dimethoxyphenyl)prop-2-en-1-one (pH 7.4, 37°C); 0.0304 mM for 2-(3-((1-benzylpiperidin-4-yl)methoxy)phenyl)-6,7-dimethoxychroman-4-one (pH 7.4, 37°C); 0.0566 mM for 4-((1-benzylpiperidin-4-yl)methoxy)benzaldehyde (pH 7.4, 37°C)
Source tissue: brain
pH optimum: 7.4 (assay at)
Temperature optimum: 37 °C (assay at)
Names used: AChE

BRENDA reference 709298
Organisms: Homo sapiens
Natural substrates and products: acetylcholine + H2O -> acetate + choline
Substrates and products: acetylthiocholine + H2O -> acetate + thiocholine
Inhibitors (-): (4-bromobenzoyl)phosphoramidic dichloride; (4-chlorobenzoyl)phosphoramidic dichloride; (4-methylbenzoyl)phosphoramidic dichloride; 4-bromo-N-[di(morpholin-4-yl)phosphoryl]benzamide; 4-chloro-N-[di(morpholin-4-yl)phosphoryl]benzamide; benzoylphosphoramidic dichloride; carbacylamidophosphate derivatives, inhibitor synthesis and evaluation in inhibition of acetylcholinesterase and butyrylcholinesterase, EC 3.1.1.8, kinetics and comparisons, overview; N-[di(morpholin-4-yl)phosphoryl]-4-methylbenzamide; N-[di(morpholin-4-yl)phosphoryl]benzamide
Ki: inhibition kinetics, overview
IC50: 0.057 mM for 4-chloro-N-[di(morpholin-4-yl)phosphoryl]benzamide (pH 7.4, 37°C); 0.087 mM for (4-chlorobenzoyl)phosphoramidic dichloride (pH 7.4, 37°C); 0.26 mM for 4-bromo-N-[di(morpholin-4-yl)phosphoryl]benzamide (pH 7.4, 37°C); 0.385 mM for (4-bromobenzoyl)phosphoramidic dichloride (pH 7.4, 37°C); 0.62 mM for N-[di(morpholin-4-yl)phosphoryl]benzamide (pH 7.4, 37°C); 0.932 mM for benzoylphosphoramidic dichloride (pH 7.4, 37°C); 2.89 mM for N-[di(morpholin-4-yl)phosphoryl]-4-methylbenzamide (pH 7.4, 37°C); 4.15 mM for (4-methylbenzoyl)phosphoramidic dichloride (pH 7.4, 37°C)
Source tissue: erythrocyte
pH optimum: 7.4-7.6 (assay at)
Temperature optimum: 37 °C (assay at)
Names used: AChE